Disturbed metabolic pathway related to NAFLD and HD-TE treatment
Untargeted Metabolomics Reveals Intervention Effects of Total Turmeric Extract in a Rat Model of Nonalcoholic Fatty Liver Disease. Ya Wang, et al. Evid Based Complement Alternat Med. 2016;2016:8495953. PMC4904104, F5

Schematic diagram of the disturbed metabolic pathway related to NAFLD and HD-TE treatment. The notations are as follows: yellow rectangle: metabolites increased in model group compared with control group; blue ovals: metabolites decreased in model group compared with control group; red metabolites: increased in HD-TE group compared with model group; and blue metabolites: decreased in HD-TE compared with model group; PEMT: phosphatidylethanolamine N-methyltransferase; PSD: phosphatidylserine decarboxylase; PLA2G4: phospholipase A2G4; ATGL: adipose triglyceride lipase; LCAT: lecithin cholesterol acyl transferase; CETP: cholesteryl ester transfer protein; PLC: phospholipase C.

Possible Homo sapiens genes, matched automatically to the figure's text: LPA, PC, PEMT, TG, PTDSS1, CETP, LCAT, PSD
